Complex: smc5p-Smc6p complex
Organism: Saccharomyces cerevisiae S288C
Source: CYC2008 curated catalogue

Subunits:
- KRE29
- MMS21
- NSE1
- NSE3
- NSE4
- NSE5
- SMC5
- SMC6

Method: Biochemical Activity,Affinity Capture-MS
References: PMID 15738391